One subsystem of Bordbar2011_TissueSpecific-Adipocyte_MetabolicNetwork (BioModels MODEL1111070000), a genome-scale metabolic model of Homo sapiens: 60 reactions and 76 genes.

- Acetate [blood] + H+ [blood] <-> Acetate [cytoplasm] + H+ [cytoplasm]. acetate transport in/out via proton symport, encoded by NM_013356.1 or NM_003051.3 or NM_004696.1 or NM_004731.3 or NM_001042423.1 or NM_001042422.1 or NM_004207.1 or NM_004695.2 or NM_004694.2.
- ocosatetraenoate (C22:4, n-6) [blood] <-> ocosatetraenoate (C22:4, n-6) [cytoplasm]. fatty acid transport via diffusion, blood, no gene assigned.
- L-Alanine [blood] + Sodium [blood] <-> L-Alanine [cytoplasm] + Sodium [cytoplasm]. Alanine-Sodium symporter, blood, encoded by NM_018018.2 or NM_005628.1 or NM_003038.2.
- L-Arginine [blood] <-> L-Arginine [cytoplasm]. Arginine transport, blood, encoded by NM_003486.5 or NM_012244.2 or NM_018018.2 or NM_032803.3 or NM_003045.3 or NM_001048164.1 or NM_003046.2 or NM_001008539.1 or NM_001126106.1 or NM_001126105.1 or NM_182728.1 or NM_003982.3.
- L-Asparagine [blood] + Sodium [blood] <-> L-Asparagine [cytoplasm] + Sodium [cytoplasm]. L-asparagine transport in via sodium symport, blood, encoded by NM_018018.2 or NM_007231.1 or NM_018976.3 or NM_001077484.1 or NM_030674.2.
- L-Aspartate [blood] + Sodium [blood] <-> L-Aspartate [cytoplasm] + Sodium [cytoplasm]. L-aspartate transport, blood, encoded by NM_004171.2 or NM_005071.1 or NM_004170.4 or NM_004172.3.
- Choline [blood] <-> Choline [cytoplasm]. Choline transport, blood, encoded by NM_080546.2 or NM_020428.2 or NM_025257.1 or NM_152369.2 or NM_001114106.1.
- CO2 [blood] <-> CO2 [cytoplasm]. CO2 transport out via diffusion, no gene assigned.
- L-Cysteine [blood] + Sodium [blood] <-> L-Cysteine [cytoplasm] + Sodium [cytoplasm]. L-cysteine reversible transport via sodium symport, reversible, blood, encoded by NM_005628.1 or NM_003038.2 or NM_018018.2 or NM_007231.1.
- docosenoate (C22:1, n-9) [cytoplasm] <-> docosenoate (C22:1, n-9) [blood]. docosenoate (C22:1, n-9) transport, no gene assigned.
- docosahexaenoate (C22:6, n-3) [blood] <-> docosahexaenoate (C22:6, n-3) [cytoplasm]. docosahexaenoate (C22:6, n-3) transport, no gene assigned.
- docosapentaenoate (C22:5, n-3) [blood] <-> docosapentaenoate (C22:5, n-3) [cytoplasm]. Docosapentaenoate (C22:5, n-3), no gene assigned.
- dodecanoate (C12:0) [cytoplasm] <-> dodecanoate (C12:0) [blood]. dodecanoate (C12:0) mammalian cell transport, no gene assigned.
- eicosenoate (C20:1, n-11) [cytoplasm] <-> eicosenoate (C20:1, n-11) [blood]. eicosenoate (C20:1, n-11) transport, no gene assigned.
- eicosenoate (C20:1, n-9) [cytoplasm] <-> eicosenoate (C20:1, n-9) [blood]. eicosenoate (C20:1, n-9) transport, no gene assigned.
- Eicosanoate (n-C20:0) [blood] <-> Eicosanoate (n-C20:0) [cytoplasm]. eicosanoate transport (n-C20:0), cytosol to blood, no gene assigned.
- eicosatrienoate (C20:3, n-6) [blood] <-> eicosatrienoate (C20:3, n-6) [cytoplasm]. Eicosatrienoate (C20:3, n-6)  transport, no gene assigned.
- eicosatetraenoate (C20:4, n-6) [blood] <-> eicosatetraenoate (C20:4, n-6) [cytoplasm]. Eicosatetraenoate (C20:4, n-6) transport, no gene assigned.
- Ethanol [cytoplasm] <-> Ethanol [blood]. ethanol transport in/out via diffusion, no gene assigned.
- Fe2+ [blood] + H+ [cytoplasm] <-> H+ [blood] + Fe2+ [cytoplasm]. iron (II) transport, blood, no gene assigned.
- D-Glucose [blood] <-> D-Glucose [cytoplasm]. glucose transport (uniport: facilitated diffusion), encoded by NM_207420.1 or NM_020041.2 or NM_001024938.1 or NM_001024939.1 or NM_030807.2 or NM_145176.2 or NM_000340.1 or NM_006931.1 or NM_006516.1 or NM_017585.2 or NM_001042.2 or NM_030777.3 or NM_014580.3 or NM_153449.2 or NM_001001290.1.
- L-Glutamine [blood] + Sodium [blood] <-> L-Glutamine [cytoplasm] + Sodium [cytoplasm]. L-glutamine reversible transport via sodium symport, blood, encoded by NM_005628.1 or NM_018018.2.
- L-Glutamate [blood] + Sodium [blood] <-> L-Glutamate [cytoplasm] + Sodium [cytoplasm]. L-glutamate:Na+ symporter, blood, encoded by NM_004170.4 or NM_005071.1 or NM_004172.3 or NM_004171.2 or NM_006671.3.
- Glycerol [cytoplasm] <-> Glycerol [blood]. glycerol transport in/out via diffusion reversible, encoded by NM_004925.3 or NM_001170.1.
- Glycine [blood] + Sodium [blood] <-> Glycine [cytoplasm] + Sodium [cytoplasm]. glycine reversible transport via sodium symport, blood, encoded by NM_001077484.1 or NM_007231.1 or NM_018018.2 or NM_030674.2 or NM_018976.3.
- H2O [blood] <-> H2O [cytoplasm]. H2O transport via diffusion, encoded by NM_000486.3 or NM_001650.4 or NM_001651.1 or NM_001170.1 or NM_080429.2 or NM_004028.3 or NM_001652.3 or NM_004925.3 or NM_001169.2 or NM_198098.1.
- Bicarbonate [blood] + Sodium [blood] <-> Bicarbonate [cytoplasm] + Sodium [cytoplasm]. bicarbonate transport (Na/HCO3 cotransport), blood, no gene assigned.
- hexadecanoate (n-C16:0) [cytoplasm] <-> hexadecanoate (n-C16:0) [blood]. hexadecanoate (C16:0) transport, no gene assigned.
- hexadecenoate (C16:1, n-7) [cytoplasm] <-> hexadecenoate (C16:1, n-7) [blood]. hexadecenoate (C16:1, n-7) transport, no gene assigned.
- hexadecenoate (C16:1, n-9) [cytoplasm] <-> hexadecenoate (C16:1, n-9) [blood]. hexadecenoate (C16:1, n-9) transport, no gene assigned.
- L-Histidine [blood] + Sodium [blood] <-> L-Histidine [cytoplasm] + Sodium [cytoplasm]. L-histidine transport in via sodium symport, blood, encoded by NM_018018.2 or NM_007231.1 or NM_018976.3.
- heptadecanoate (C17:0) [blood] <-> heptadecanoate (C17:0) [cytoplasm]. fatty acid transport via diffusion, blood, no gene assigned.
- heptadecenoate (C17:1, n-8) [cytoplasm] <-> heptadecenoate (C17:1, n-8) [blood]. heptadecenoate (C17:1, n-8) transport, no gene assigned.
- L-Isoleucine [blood] <-> L-Isoleucine [cytoplasm]. L-isoleucine transport via diffusion, blood, encoded by NM_003627.4.
- H+ [blood] + L-Lactate [blood] <-> H+ [cytoplasm] + L-Lactate [cytoplasm]. L-lactate reversible transport via proton symport, encoded by NM_003051.3 or NM_001042423.1 or NM_001042422.1 or NM_004731.3 or NM_004207.1 or NM_013356.1 or NM_004696.1.
- L-Leucine [blood] <-> L-Leucine [cytoplasm]. L-leucine transport via diffusion, blood, encoded by NM_001126106.1 or NM_182728.1 or NM_003627.4 or NM_003486.5 or NM_001126105.1 or NM_003982.3 or NM_012244.2.
- L-Lysine [blood] <-> L-Lysine [cytoplasm]. L-lysine transport via diffusion, blood, no gene assigned.
- L-Methionine [blood] + Sodium [blood] <-> L-Methionine [cytoplasm] + Sodium [cytoplasm]. L-methionine transport in via sodium symport, blood, encoded by NM_018018.2 or NM_001077484.1 or NM_018976.3 or NM_030674.2 or NM_007231.1.
- H+ [blood] + Sodium [cytoplasm] <-> Sodium [blood] + H+ [cytoplasm]. sodium transport in/out via proton antiport (one H+), blood, encoded by NM_003048.3 or NM_001011552.1 or NM_004174.1 or NM_004594.1 or NM_173653.1 or NM_003047.2.
- Ammonium [blood] <-> Ammonium [cytoplasm]. ammonium transport via diffusion, encoded by NM_016321.1 or NM_020407.1 or NM_000324.1.
- O2 [blood] <-> O2 [cytoplasm]. O2 transport in via diffusion, no gene assigned.
- octadecanoate (n-C18:0) [cytoplasm] <-> octadecanoate (n-C18:0) [blood]. Octadecanoate (n-C18:0) transport in via uniport, no gene assigned.
- octadecenoate (C18:1, n-5) [cytoplasm] <-> octadecenoate (C18:1, n-5) [blood]. octadecenoate (C18:1, n-5) transport, no gene assigned.
- octadecenoate (C18:1, n-7) [cytoplasm] <-> octadecenoate (C18:1, n-7) [blood]. octadecenoate (C18:1, n-7) transport, no gene assigned.
- octadecenoate (C18:1, n-9) [cytoplasm] <-> octadecenoate (C18:1, n-9) [blood]. octadecenoate (C18:1, n-9)transport, no gene assigned.
- octadecatrienoate (C18:3, n-3) [blood] <-> octadecatrienoate (C18:3, n-3) [cytoplasm]. Octadecatrienoate (C18:3, n-3) transport, no gene assigned.
- octadecadienoate (C18:2, n-6) [blood] <-> octadecadienoate (C18:2, n-6) [cytoplasm]. Octadecadienoate (C18:2, n-6) transport, no gene assigned.
- L-Phenylalanine [blood] <-> L-Phenylalanine [cytoplasm]. L-phenylalanine transport via diffusion (extracellular to cytosol), encoded by NM_003486.5 or NM_018593.3 or NM_003627.4 or NM_012244.2 or NM_182728.1.
- H+ [blood] + Phosphate [blood] <-> H+ [cytoplasm] + Phosphate [cytoplasm]. phosphate transport in/out via proton symporter, encoded by NM_005415.3 or NM_006749.3.
- Sodium [blood] + (R)-Pantothenate [blood] -> Sodium [cytoplasm] + (R)-Pantothenate [cytoplasm]. Pantothenate sodium symporter, blood, encoded by NM_021095.1.
- Sodium [blood] + L-Proline [blood] <-> Sodium [cytoplasm] + L-Proline [cytoplasm]. Na+/Proline-L symporter, blood, encoded by NM_030674.2 or NM_018976.3 or NM_001077484.1.
- pentadecanoate (C15:0) [blood] <-> pentadecanoate (C15:0) [cytoplasm]. fatty acid transport via diffusion, no gene assigned.
- Sodium [blood] + L-Serine [blood] <-> Sodium [cytoplasm] + L-Serine [cytoplasm]. L-serine via sodium symport, blood, encoded by NM_018018.2 or NM_007231.1 or NM_030674.2 or NM_001077484.1 or NM_018976.3.
- Sodium [blood] + Sulfite [blood] <-> Sodium [cytoplasm] + Sulfite [cytoplasm]. sulfate sodium symport, blood, no gene assigned.
- Sodium [blood] + L-Threonine [blood] <-> Sodium [cytoplasm] + L-Threonine [cytoplasm]. L-threonine via sodium symport, blood, encoded by NM_007231.1 or NM_030674.2 or NM_001077484.1 or NM_018976.3 or NM_018018.2.
- L-Tryptophan [blood] <-> L-Tryptophan [cytoplasm]. L-tryptophan transport, blood, encoded by NM_182728.1 or NM_018593.3 or NM_012244.2 or NM_003486.5.
- tetradecanoate (C14:0) [cytoplasm] <-> tetradecanoate (C14:0) [blood]. Tetradecanoate (n-C14:0) transport in via uniport, no gene assigned.
- tetradecenoate (C14:1, n-5) [cytoplasm] <-> tetradecenoate (C14:1, n-5) [blood]. tetradecenoate (C14:1, n-5) transport, no gene assigned.
- L-Tyrosine [blood] <-> L-Tyrosine [cytoplasm]. L-tyrosine transport, encoded by NM_003486.5 or NM_012244.2 or NM_018593.3 or NM_182728.1.
- L-Valine [blood] <-> L-Valine [cytoplasm]. L-valine transport via diffusion, blood, encoded by NM_003627.4.

Subsystem: Transport, Extracellular